PPARGC1A: innate immunity interactions
Curated in InnateDB. Organism: Homo sapiens.

MIR130A interacts with PPARGC1A (transcriptional regulation; MIR130A rna). enzymatic study, hepatocyte, hepatoma cell line, PMID 25595716
PPARGC1A interacts with ABCB11 (physical association; ABCB11 dna). chromatin immunoprecipitation assay, epithelial cell, hepatoma cell line, PMID 25675114
Phosphorylation of PPARGC1A by AKT1 (phosphorylation reaction; AKT1 as enzyme, PPARGC1A as enzyme target). in-gel kinase assay, PMID 17554339
RELA interacts with PPARGC1A (physical association). anti bait coimmunoprecipitation, myofibroblast cell, heart ventricle, PMID 20211864; proximity ligation assay, PMID 23174781